Organism: Beutenbergia cavernae (strain ATCC BAA-8 / DSM 12333 / CCUG 43141 / JCM 11478 / NBRC 16432 / NCIMB 13614 / HKI 0122)

Sub-pathway: D-fructose 6-phosphate from N-acetylneuraminate
Step 5 of 5: Glucosamine-6-phosphate deaminase, gene nagB (Bcav_2749), UniProt C5BY94, EC 3.5.99.6
  alpha-D-glucosamine 6-phosphate + H2O = beta-D-fructose 6-phosphate + NH4(+) [RHEA:12172]
  Evidence for the pathway: by sequence model

Pathway: N-acetylneuraminate degradation (amino-sugar metabolism) in Beutenbergia cavernae (strain ATCC BAA-8 / DSM 12333 / CCUG 43141 / JCM 11478 / NBRC 16432 / NCIMB 13614 / HKI 0122).
